an N(2)-(1-hydroxy-2-oxoethyl)-guanosine in RNA + H2O = a guanosine in RNA + glycolate + H(+)
Rhea reaction RHEA:57292

Left side:
- an N(2)-(1-hydroxy-2-oxoethyl)-guanosine in RNA: GENERIC:14859; reactive part N(2)-(1-hydroxy-2-oxoethyl)-GMP residue (CHEBI:141581)
- H2O [water]: CHEBI:15377; formula H2O, charge 0; SMILES O
Right side:
- a guanosine in RNA: GENERIC:14855; reactive part GMP residue (CHEBI:74269)
- glycolate: CHEBI:29805; formula C2H3O3, charge -1; SMILES O=C([O-])CO
- H(+) [hydron]: CHEBI:15378; formula H, charge 1; SMILES [H+]
Reaction SMILES (left to right): *O[C@H]1[C@@H](O)[C@H](N2C=NC3=C2N=C(NC(O)C([H])=O)NC3=O)O[C@@H]1COP(*)(=O)[O-].[H]O[H]>>*O[C@H]1[C@@H](O)[C@H](N2C=NC3=C2N=C(N)NC3=O)O[C@@H]1COP(*)(=O)[O-].O=C([O-])CO.[H+]
Status: approved, chemically balanced.

Enzymes curated in Swiss-Prot (52 proteins, 50 organisms):
- Bos taurus (Bovine): PARK7, Parkinson disease protein 7 homolog (Q5E946; by similarity)
- Chlorocebus aethiops (Green monkey) (Cercopithecus aethiops): PARK7, Parkinson disease protein 7 homolog (Q95LI9; by similarity)
- Danio rerio (Zebrafish) (Brachydanio rerio): park7, Parkinson disease protein 7 homolog (Q5XJ36; by similarity)
- Escherichia coli (strain 55989 / EAEC): hchA, Protein/nucleic acid deglycase HchA (B7L8Y4; by sequence model)
- Escherichia coli (strain ATCC 8739 / DSM 1576 / NBRC 3972 / NCIMB 8545 / WDCM 00012 / Crooks): hchA, Protein/nucleic acid deglycase HchA (B1IZU5; by sequence model)
- Escherichia coli (strain K12 / DH10B): hchA, Protein/nucleic acid deglycase HchA (B1X6B7; by sequence model)
- Escherichia coli (strain K12 / MC4100 / BW2952): hchA, Protein/nucleic acid deglycase HchA (C4ZQN7; by sequence model)
- Escherichia coli (strain K12): hchA, Protein/nucleic acid deglycase 1 (P31658; curator inference; PMID:28596309); yhbO, Protein/nucleic acid deglycase 2 (P45470; curator inference; PMID:28596309); yajL, Protein/nucleic acid deglycase 3 (Q46948; curator inference; PMID:28596309)
- Escherichia coli (strain SE11): hchA, Protein/nucleic acid deglycase HchA (B6I112; by sequence model)
- Escherichia coli (strain SMS-3-5 / SECEC): hchA, Protein/nucleic acid deglycase HchA (B1LQP2; by sequence model)
- Escherichia coli (strain UTI89 / UPEC): hchA, Protein/nucleic acid deglycase HchA (Q1RAH5; by sequence model)
- Escherichia coli O139:H28 (strain E24377A / ETEC): hchA, Protein/nucleic acid deglycase HchA (A7ZN88; by sequence model)
- Escherichia coli O157:H7: hchA, Protein/nucleic acid deglycase HchA (Q8XB78; by sequence model)
- Escherichia coli O157:H7 (strain EC4115 / EHEC): hchA, Protein/nucleic acid deglycase HchA (B5YSJ3; by sequence model)
- Escherichia coli O17:K52:H18 (strain UMN026 / ExPEC): hchA, Protein/nucleic acid deglycase HchA (B7NBV8; by sequence model)
- Escherichia coli O1:K1 / APEC: hchA, Protein/nucleic acid deglycase HchA (A1ACB2; by sequence model)
- Escherichia coli O45:K1 (strain S88 / ExPEC): hchA, Protein/nucleic acid deglycase HchA (B7MCM0; by sequence model)
- Escherichia coli O6:H1 (strain CFT073 / ATCC 700928 / UPEC): hchA, Protein/nucleic acid deglycase HchA (P59331; by sequence model)
- Escherichia coli O6:K15:H31 (strain 536 / UPEC): hchA, Protein/nucleic acid deglycase HchA (Q0TGM8; by sequence model)
- Escherichia coli O7:K1 (strain IAI39 / ExPEC): hchA, Protein/nucleic acid deglycase HchA (B7NRB5; by sequence model)
- Escherichia coli O8 (strain IAI1): hchA, Protein/nucleic acid deglycase HchA (B7M3A5; by sequence model)
- Escherichia coli O81 (strain ED1a): hchA, Protein/nucleic acid deglycase HchA (B7MWF3; by sequence model)
- Escherichia coli O9:H4 (strain HS): hchA, Protein/nucleic acid deglycase HchA (A8A1G6; by sequence model)
- Gallus gallus (Chicken): PARK7, Protein/nucleic acid deglycase DJ-1 (Q8UW59; by similarity)
- Homo sapiens (Human): PARK7, Parkinson disease protein 7 (Q99497; curator inference; PMID:28596309)
- Mesocricetus auratus (Golden hamster): PARK7, Parkinson disease protein 7 homolog (Q7TQ35; by similarity)
- Mus musculus (Mouse): Park7, Parkinson disease protein 7 homolog (Q99LX0; by similarity)
- Pseudomonas aeruginosa (strain ATCC 15692 / DSM 22644 / CIP 104116 / JCM 14847 / LMG 12228 / 1C / PRS 101 / PAO1): hchA, Protein/nucleic acid deglycase HchA (Q9I4K0; by sequence model)
- Pseudomonas aeruginosa (strain LESB58): hchA, Protein/nucleic acid deglycase HchA (B7UX51; by sequence model)
- Pseudomonas aeruginosa (strain UCBPP-PA14): hchA, Protein/nucleic acid deglycase HchA (Q02IV5; by sequence model)
- Rattus norvegicus (Rat): Park7, Parkinson disease protein 7 homolog (O88767; by similarity)
- Salmonella typhimurium (strain LT2 / SGSC1412 / ATCC 700720): yajL, Protein/nucleic acid deglycase YajL (P55880; by similarity)
- Shigella boydii serotype 18 (strain CDC 3083-94 / BS512): hchA, Protein/nucleic acid deglycase HchA (B2TWL8; by sequence model)
- Shigella flexneri: hchA, Protein/nucleic acid deglycase HchA (P59332; by sequence model)
- Shigella flexneri serotype 5b (strain 8401): hchA, Protein/nucleic acid deglycase HchA (Q0T3G3; by sequence model)
- Shigella sonnei (strain Ss046): hchA, Protein/nucleic acid deglycase HchA (Q3Z0M5; by sequence model)
- Staphylococcus aureus (strain COL): hchA, Protein/nucleic acid deglycase HchA (Q5HIC4; by sequence model)
- Staphylococcus aureus (strain JH1): hchA, Protein/nucleic acid deglycase HchA (A6TZ28; by sequence model)
- Staphylococcus aureus (strain JH9): hchA, Protein/nucleic acid deglycase HchA (A5IQA5; by sequence model)
- Staphylococcus aureus (strain MRSA252): hchA, Protein/nucleic acid deglycase HchA (Q6GJB7; by sequence model)
- Staphylococcus aureus (strain MSSA476): hchA, Protein/nucleic acid deglycase HchA (Q6GBT6; by sequence model)
- Staphylococcus aureus (strain MW2): hchA, Protein/nucleic acid deglycase HchA (Q8NXY2; by sequence model)
- Staphylococcus aureus (strain Mu3 / ATCC 700698): hchA, Protein/nucleic acid deglycase HchA (A7WYY0; by sequence model)
- Staphylococcus aureus (strain Mu50 / ATCC 700699): hchA, Protein/nucleic acid deglycase HchA (P64312; by sequence model)
- Staphylococcus aureus (strain N315): hchA, Protein/nucleic acid deglycase HchA (P64313; by sequence model)
- Staphylococcus aureus (strain NCTC 8325 / PS 47): hchA, Protein/nucleic acid deglycase HchA (Q2G0M7; by sequence model)
- Staphylococcus aureus (strain Newman): hchA, Protein/nucleic acid deglycase HchA (A6QEK3; by sequence model)
- Staphylococcus aureus (strain USA300 / TCH1516): hchA, Protein/nucleic acid deglycase HchA (A8YZP8; by sequence model)
- Staphylococcus aureus (strain USA300): hchA, Protein/nucleic acid deglycase HchA (Q2FJ89; by sequence model)
- Staphylococcus aureus (strain bovine RF122 / ET3-1): hchA, Protein/nucleic acid deglycase HchA (Q2YSB0; by sequence model)

Literature: PMID:23334546, PMID:28596309
